Caption: A hypothetical model of the IAA-mediated interaction between strains Z1 and Z2 for nitrogen removal. (1) The strain Z2 promoted the autologous Iac metabolic pathway, provided IAA for the strain Z1, and activated the Iaa metabolic pathway for strain Z1. (2) IAA induced the expression of key enzymes in denitrification in the nitrogen removal process. (3) The metabolic pathway of IAA in strain Z1 required nitrate and nitrite as electron acceptors. (4) The activation of Iaa pathway in strain Z1 reduced the level of intracellular oxidative stress. (5) Strain Z2 played a major role in promoting energy flow and maintaining metabolic levels.
Paper: Indole-Acetic Acid Promotes Ammonia Removal Through Heterotrophic Nitrification, Aerobic Denitrification With Mixed Enterobacter sp. Z1 and Klebsiella sp. Z2. Yuxiao Zhang, et al. Front Microbiol. 2022;13:929036. PMC9304994, F4
Pathway figure: Indole-Acetic Acid Promotes Ammonia Removal Through Heterotrophic Nitrification, Aerobic Denitrification With Mixed Enterobacter sp. Z1 and Klebsiella sp. Z2
